FIGNL1 (fidgetin-like 1)
Signalling relations curated in SPIKE. Organism: Homo sapiens.

- Upstream: ATM regulates (effect not stated) FIGNL1 by phosphorylation [Matsuoka 2007, PMID 17525332]
- Interacts with: ACTN2 (IP) [PMID 16713569]